MNXR187197: behenate omega-hydroxylase

Reaction: 22-hydroxy-docosanoyl-CoA + Flavin + H2O = docosanoyl-CoA + Reduced flavin + O2
Not balanced or not checked.

The same reaction in each source database:
- ModelSEED rxn46984 (behenate omega-hydroxylase): O2 + Behenoyl-CoA + Reduced flavin = H2O + H+ + Flavin + 22-hydroxy-docosanoyl-CoA
